Organism: Mus musculus

Receptors in cell-cell communication lists:
1. A0A0R4J100: listed by OmniPath ligrecextra; PMID 32196115
2. Adrb2 (Beta-2 adrenergic receptor): listed by OmniPath ligrecextra; PMID 32196115
3. Adrb3 (Beta-3 adrenergic receptor): listed by OmniPath ligrecextra; PMID 32196115
4. Gpr20 (G protein-coupled receptor 20): listed by OmniPath ligrecextra; PMID 32196115
5. Prlhr (Prolactin-releasing peptide receptor): listed by OmniPath ligrecextra; stimulation
6. Pth1r (Parathyroid hormone/parathyroid hormone-related peptide receptor): listed by OmniPath ligrecextra; stimulation; PMID 36409914, 8683730, 35932760, 8702701, 19674967, 9108031, 16189514, 2558877, 36482086, 29577935, 37587780, 15361064, 37148874
7. Pth2r (Parathyroid hormone 2 receptor): listed by OmniPath ligrecextra; stimulation; PMID 8702701
8. Ramp2 (Receptor activity-modifying protein 2): listed by OmniPath ligrecextra; PMID 32196115
9. Ramp3 (Receptor activity-modifying protein 3): listed by OmniPath ligrecextra; PMID 32196115
10. Tshr (Thyrotropin receptor): listed by OmniPath ligrecextra; PMID 32196115
11. Vipr1 (Vasoactive intestinal polypeptide receptor 1): listed by OmniPath ligrecextra; PMID 32196115

Ligand: Q924X4